Reaction: Oxalosuccinate <-> CO2 + 2-Oxoglutarate (SABIO-RK)
Pathways: 2-Oxocarboxylic acid metabolism; Biosynthesis of secondary metabolites; Citrate cycle (TCA cycle); Metabolic pathways; Microbial metabolism in diverse environments
KEGG Reaction: R00268
MetaNetX Reaction: MNXR105305
Rhea Reaction: 19383
MetaCyc Reaction: RXN-8642

Escherichia coli: isocitrate dehydrogenase (NADP+) (EC 1.1.1.42), icd (P08200). Source: Mutagenesis and Laue structures of enzyme intermediates: isocitrate dehydrogenase (PMID 7761851).
  Oxalosuccinate => CO2 + 2-Oxoglutarate; pH 7; kcat 20.6 s^-1, Km(Oxalosuccinate) 0.00022 M, kcat/Km(Oxalosuccinate) 9.36e+05 M^-1 s^-1
  Oxalosuccinate => 2-Oxoglutarate + CO2; pH 7; Km(Oxalosuccinate) 0.0052 M, kcat 28.3 s^-1, kcat/Km(Oxalosuccinate) 5400 M^-1 s^-1
  Oxalosuccinate => 2-Oxoglutarate + CO2